p-Hydroxyamphetamine
Mus musculus, Comparative Toxicogenomics Database, MeSH D010136

Effects on cell and tissue processes:
- [Dextran Sulfate affects amine metabolic process] which results in increased abundance of p-Hydroxyamphetamine, in Testis (PMID 35093514)
